Pathway: L-threonine biosynthesis
Organism: Chlorobium phaeovibrioides (strain DSM 265 / 1930) (Prosthecochloris vibrioformis (strain DSM 265))

Class: Amino-acid biosynthesis

Sub-pathway: L-threonine from L-aspartate
Step 4 of 5: Homoserine kinase, gene thrB (Cvib_1629), UniProt A4SGN0, EC 2.7.1.39
  L-homoserine + ATP = O-phospho-L-homoserine + ADP + H(+) [RHEA:13985]
  Location: Cytoplasm
  Evidence for the pathway: by sequence model
